IV2Fuc-nLc4Cer (cpd21543) in ModelSEED biochemistry

Synonyms: (Gal)2 (Glc)1 (GlcNAc)1 (LFuc)1 (Cer)1; Fucalpha1-2Galbeta1-4GlcNAcbeta1-3Galbeta1-4Glcbetal-1Cer; Fucalpha1->2Galbeta1->4GlcNAcbeta1->3Galbeta1->4Glcbetal->Cer; IV2-a-Fuc-nLc4Cer; N-[(2S,3R,4E)-1-{[6-deoxy-alpha-L-galactopyranosyl-(1->2)-beta-D-galactopyranosyl-(1->4)-2-acetamido-2-deoxy-beta-D-glucopyranosyl-(1->3)-beta-D-galactopyranosyl-(1->4)-beta-D-glucopyranosyl]oxy}-3-hydroxyoctadec-4-en-2-yl]acetamide; N-[(2S,3R,4E)-1-{[alpha-L-fucopyranosyl-(1->2)-beta-D-galactopyranosyl-(1->4)-2-acetamido-2-deoxy-beta-D-glucopyranosyl-(1->3)-beta-D-galactopyranosyl-(1->4)-beta-D-glucopyranosyl]oxy}-3-hydroxyoctadec-4-en-2-yl]alkanamide; Type IIH glycolipid; a neolactoside IV(2)-alpha-Fuc-nLc4Cer

KEGG G00055; ChEBI 28691, 90803

Formed in:
- GDP-L-fucose + Lc4Cer <=> GDP + IV2Fuc-nLc4Cer (rxn31293, EC 2.4.1.69)
- H2O + Type II A antigen <=> N-Acetyl-D-chondrosamine + IV2Fuc-nLc4Cer (rxn52576)
- GDP-beta-L-fucose + a neolactoside nLc4Cer(d18:1(4E)) <=> GDP + H+ + IV2Fuc-nLc4Cer (rxn52595)
- GDP-beta-L-fucose + a neolactoside nLc4Cer <=> GDP + H+ + IV2Fuc-nLc4Cer (rxn52691)
Consumed in:
- UDP-galactose + IV2Fuc-nLc4Cer <=> UDP + Type II B antigen (rxn39591)
- GDP-L-fucose + IV2Fuc-nLc4Cer <=> GDP + III3,IV2Fuc-nLc4Cer (rxn39605)
- UDP-N-acetyl-D-galactosamine + IV2Fuc-nLc4Cer <=> UDP + Type II A antigen (rxn39640)
- H2O + IV2Fuc-nLc4Cer <=> L-Fucose + a neolactoside nLc4Cer(d18:1(4E)) (rxn52579)